L-tyrosine biosynthesis: steps and enzymes across species

Class: Amino-acid biosynthesis. Curated in 26 organisms.

Sub-pathway: (4-hydroxyphenyl)pyruvate from prephenate (NAD(+) route)
Step 1 of 1:
- Prephenate dehydrogenase (EC 1.3.1.12), 17 proteins: prephenate + NAD(+) = 3-(4-hydroxyphenyl)pyruvate + CO2 + NADH
- T-protein (EC 5.4.99.5, 1.3.1.12), 4 proteins: chorismate = prephenate; prephenate + NAD(+) = 3-(4-hydroxyphenyl)pyruvate + CO2 + NADH
- Cyclohexadienyl dehydrogenase (EC 1.3.1.43, 1.3.1.12), 1 protein: L-arogenate + NAD(+) = L-tyrosine + CO2 + NADH; prephenate + NAD(+) = 3-(4-hydroxyphenyl)pyruvate + CO2 + NADH

Sub-pathway: (4-hydroxyphenyl)pyruvate from prephenate (NADP(+) route)
Step 1 of 1:
- Prephenate dehydrogenase [NADP(+)] (EC 1.3.1.13), 1 protein: prephenate + NADP(+) = 3-(4-hydroxyphenyl)pyruvate + CO2 + NADPH
- Probable prephenate dehydrogenase [NADP(+)] (EC 1.3.1.13), 1 protein: prephenate + NADP(+) = 3-(4-hydroxyphenyl)pyruvate + CO2 + NADPH

Sub-pathway: L-tyrosine from (4-hydroxyphenyl)pyruvate
Step 1 of 1:
- Aromatic/aminoadipate aminotransferase 1 (EC 2.6.1.39, 2.6.1.57), 1 protein: an aromatic L-alpha-amino acid + 2-oxoglutarate = an aromatic oxo-acid + L-glutamate; an aromatic L-alpha-amino acid + 4-methylsulfanyl-2-oxobutanoate = an aromatic oxo-acid + L-methionine; L-2-aminoadipate + 2-oxoglutarate = 2-oxoadipate + L-glutamate
- Aromatic-amino-acid aminotransferase (EC 2.6.1.57, 2.6.1.107), 1 protein: an aromatic L-alpha-amino acid + 2-oxoglutarate = an aromatic oxo-acid + L-glutamate; (3S)-3-methyl-L-phenylalanine + 2-oxoglutarate = (3S)-2-oxo-3-phenylbutanoate + L-glutamate
- Aromatic-amino-acid aminotransferase (EC 2.6.1.57), 1 protein: an aromatic L-alpha-amino acid + 2-oxoglutarate = an aromatic oxo-acid + L-glutamate

Sub-pathway: L-tyrosine from L-arogenate (NAD(+) route)
Step 1 of 1:
- Cyclohexadienyl dehydrogenase (EC 1.3.1.43, 1.3.1.12), 1 protein: L-arogenate + NAD(+) = L-tyrosine + CO2 + NADH; prephenate + NAD(+) = 3-(4-hydroxyphenyl)pyruvate + CO2 + NADH

Sub-pathway: L-tyrosine from L-arogenate (NADP(+) route)
Step 1 of 1:
- Arogenate dehydrogenase 1, chloroplastic (EC 1.3.1.78), 1 protein: L-arogenate + NADP(+) = L-tyrosine + CO2 + NADPH
- Arogenate dehydrogenase 2, chloroplastic (EC 1.3.1.78), 1 protein: L-arogenate + NADP(+) = L-tyrosine + CO2 + NADPH
